MNXR154462: 1-4,7,10,13,16,19-Docosahexaenoyl-sn-glycerol-3-phosphate O-acyltransferase (C16:0) (CoA Substrate)

Reaction: 1-4,7,10,13,16,19-Docosahexaenoyl-sn-glycerol-3-phosphate (MNXM1091659) + hexadecanoyl-CoA (MNXM1106160) = 1-4,7,10,13,16,19-docosahexaenoyl-2-hexadecanoyl-sn-glycerol-3-phosphate (MNXM1093584) + CoA (MNXM727276)
Not balanced or not checked.

The same reaction in each source database:
- BiGG AGPATCOA_DHA_PALM_c (1-4,7,10,13,16,19-Docosahexaenoyl-sn-glycerol-3-phosphate O-acyltransferase (C16:0) (CoA Substrate)): Coenzyme A + 1-4,7,10,13,16,19-docosahexaenoyl-2-hexadecanoyl-sn-glycerol-3-phosphate = Palmitoyl-CoA (n-C16:0CoA) + 1-4,7,10,13,16,19-Docosahexaenoyl-sn-glycerol-3-phosphate
